A compound

Properties
* Formula: C20H32O4
* Exact mass: 336.2301
* Mol weight: 336.46

Reactions
* Arachidonate + Oxygen <=> this compound (R07049, EC 1.13.11.-)

Pathways
* Arachidonic acid metabolism (map00590)
* Serotonergic synapse (map04726)

Classification
* Lipids > FA  Fatty acyls > FA03 Eicosanoids > FA0306 Hydroxy/hydroperoxyeicosatetraenoic acids

Name of this compound: 9(S)-HPETE
KEGG compound C14821
Also called: (5Z,7E,11Z,14Z)-(9S)-9-Hydroperoxyeicosa-5,7,11,14-tetraenoic acid; (5Z,7E,11Z,14Z)-(9S)-9-Hydroperoxyicosa-5,7,11,14-tetraenoic acid

Cross-references
* PubChem: 17395819
* ChEBI: 34497
* LIPIDMAPS: LMFA03060072
* J-GLOBAL: J1.057.873F
